# LexA - Bifidobacteriaceae

Organism: Bifidobacteriaceae
Source: RegPrecise 3
Regulator type: Transcription factor
Regulation mode: repressor
Genomes: Bifidobacterium longum NCC2705 (10 genes); Bifidobacterium adolescentis ATCC 15703 (11 genes); Bifidobacterium longum subsp. infantis ATCC 15697 (10 genes); Bifidobacterium bifidum NCIMB 41171 (10 genes); Bifidobacterium dentium Bd1 (11 genes); Bifidobacterium animalis subsp. lactis AD011 (11 genes); Bifidobacterium breve DSM 20213 (10 genes); Bifidobacterium angulatum DSM 20098 (11 genes); Gardnerella vaginalis 409-05 (9 genes); Bifidobacterium gallicum DSM 20093 (8 genes)
Most common sites: TCGAACAGATGTTTGA, TCGAACAGATGTTCTA, TCGAACAAATGTTCGC, TCGAACAAATGTTCGA, TCGAACAGTTGTTCGA, TCGAACGTCTGTTCGA

Regulated gene orthologs, most conserved first:
- lexA (SOS-response repressor and protease LexA (EC 3.4.21.88)): 10 of 10 genomes (BL1310, BAD_1115, Blon_0842, BbifN4_010100002264, BDP_1556, BLA_0790, BIFBRE_01804, BIFANG_00990, HMPREF0424_0572, BIFGAL_00302)
- recA (Recombinase A): 10 of 10 genomes (BL1415, BAD_1024, Blon_0949, BbifN4_010100006154, BDP_1421, BLA_0934, BIFBRE_01637, BIFANG_01578, HMPREF0424_1021, BIFGAL_00191)
- ruvA (Holliday junction DNA helicase RuvA): 10 of 10 genomes (BL0728, BAD_0804, Blon_1157, BbifN4_010100004709, BDP_1176, BLA_1342, BIFBRE_01347, BIFANG_01367, HMPREF0424_0837, BIFGAL_01661)
- ruvB (Holliday junction DNA helicase RuvB): 10 of 10 genomes (BL0729, BAD_0805, Blon_1158, BbifN4_010100004704, BDP_1175, BLA_1341, BIFBRE_01348, BIFANG_01366, HMPREF0424_0836, BIFGAL_01660)
- uvrA (Excinuclease ABC subunit A): 10 of 10 genomes (BL0702, BAD_0840, Blon_1082, BbifN4_010100004854, BDP_1131, BLA_1372, BIFBRE_01317, BIFANG_01450, HMPREF0424_0816, BIFGAL_01593)
- dinP1 (DNA polymerase IV (EC 2.7.7.7)): 9 of 10 genomes (BL1114, BAD_0522, Blon_1951, BbifN4_010100006359, BDP_0721, BLA_1129, BIFBRE_00833, BIFANG_00973, BIFGAL_01091)
- lhr (Probable ATP-dependent helicase lhr (EC 3.6.1.-)): 9 of 10 genomes (BL1432, BAD_1008, Blon_0964, BbifN4_010100006079, BDP_1405, BLA_0950, BIFBRE_01621, BIFANG_01557, BIFGAL_01317)
- rarA (Recombination factor protein RarA): 9 of 10 genomes (BL0029, BAD_0585, Blon_0716, BbifN4_010100002924, BDP_0795, BLA_1204, BIFBRE_00563, HMPREF0424_0826, BIFGAL_01848)
- uvrC (Excinuclease ABC subunit C): 8 of 10 genomes (BL0703, BAD_0839, Blon_1083, BbifN4_010100004849, BDP_1132, BIFBRE_01319, BIFANG_01449, HMPREF0424_0815)
- recX (Regulatory protein RecX): 7 of 10 genomes (BL1416, BAD_1023, Blon_0950, BbifN4_010100006149, BLA_0935, BIFANG_01577, HMPREF0424_1020)
- uvrB (Excinuclease ABC subunit B): 4 of 10 genomes (BAD_0676, BDP_0902, BLA_1496, BIFANG_01139)
- dinP2 (DNA polymerase IV (EC 2.7.7.7)): 4 of 10 genomes (BDP_0412, BLA_0349, BIFANG_00697, HMPREF0424_0243)

Biological process: SOS response
Effector: DNA damage
Regulator family: LexA
